Reaction: Valyl-Leucyl-amide + Hydroxylamine <-> Valyl-Leucyl-hydroxamic acid + NH3 (SABIO-RK)

Rattus norvegicus: enzyme (EC 3.4.14.1).
  - Valyl-Leucyl-amide + Hydroxylamine => Valyl-Leucyl-hydroxamic acid + NH3; rate law Michaelis-Menten; pH 6.8, 37 °C; concentration(Hydroxylamine) 0.4 M, Vmax 0.007783 mol s^-1 g^-1, concentration(Valyl-Leucyl-amide) 0 to 0.05 M, Km(Valyl-Leucyl-amide) 0.0025 M